EC 4.2.1.149, crotonobetainyl-CoA hydratase (SABIO-RK enzyme)
Class: Lyases > Carbon-oxygen lyases > Hydro-lyases

Reactions measured:
- H2O + Crotonobetainyl-CoA <-> L-Carnitinyl-CoA
- H2O + Crotonoyl-CoA <-> 3-Hydroxybutanoyl-CoA